MNXR101090: Lipoate synthase

Reaction: NADH + 2 5'-deoxyadenosine + [2Fe-2S](2+) + 2 Fe(2+) + Lipoate (protein bound) + 2 L-methionine = 2 S-adenosyl-L-methionine + Octanoate (protein bound) + [4Fe-4S](2+) cluster + NAD(+)
Not balanced or not checked.
Compounds:
- NADH (MNXM10; chebi:57945), C21H27N7O14P2, charge -2, SMILES NC(=O)C1=CN([C@@H]2O[C@H](COP(=O)([O-])OP(=O)([O-])OC[C@H]3O[C@@H](N4C=NC5=C4N=CN=C5N)[C@H](O)[C@@H]3O)[C@@H](O)[C@H]2O)C=CC1
- 5'-deoxyadenosine (MNXM1103313; chebi:17319), C10H13N5O3, charge 0, SMILES C[C@H]1O[C@@H](N2C=NC3=C2N=CN=C3N)[C@H](O)[C@@H]1O
- [2Fe-2S](2+) (MNXM1107419; chebi:33737), Fe2S2, charge 2, SMILES S1[Fe+]S[Fe+]1
- Fe(2+) (MNXM1370983; chebi:29033), Fe, charge 2, SMILES [Fe+2]
- Lipoate (protein bound) (MNXM147499; biggM:lipopb)
- L-methionine (MNXM738804; chebi:57844), C5H11NO2S, charge 0, SMILES CSCC[C@H]([NH3+])C(=O)[O-]
- S-adenosyl-L-methionine (MNXM1363767; chebi:59789), C15H23N6O5S, charge 1, SMILES C[S+](CC[C@H]([NH3+])C(=O)[O-])C[C@H]1O[C@@H](N2C=NC3=C2N=CN=C3N)[C@H](O)[C@@H]1O
- Octanoate (protein bound) (MNXM147531; biggM:octapb)
- [4Fe-4S](2+) cluster (MNXM732007; chebi:33722), H4Fe4S4, charge 2, SMILES [H]S12[Fe]3S4([H])[Fe]1S1([H])[Fe+]2S3([H])[Fe+]41
- NAD(+) (MNXM8; chebi:57540), C21H26N7O14P2, charge -1, SMILES NC(=O)C1=CC=C[N+]([C@@H]2O[C@H](COP(=O)([O-])OP(=O)([O-])OC[C@H]3O[C@@H](N4C=NC5=C4N=CN=C5N)[C@H](O)[C@@H]3O)[C@@H](O)[C@H]2O)=C1

The same reaction in each source database:
- BiGG LIPOS (Lipoate synthase): [2Fe-2S] iron-sulfur cluster + 2 5'-Deoxyadenosine + 2 Fe2+ mitochondria + Lipoate (protein bound) + 2 L-Methionine + Nicotinamide adenine dinucleotide - reduced = [4Fe-4S] iron-sulfur cluster + 2 S-Adenosyl-L-methionine + H+ + Nicotinamide adenine dinucleotide + Octanoate (protein bound)
- BiGG LIPOSc (Lipoate synthase(apicoplast)): 2 Fe2+ mitochondria + Nicotinamide adenine dinucleotide - reduced + 2 5'-Deoxyadenosine + 2 L-Methionine + [2Fe-2S] iron-sulfur cluster + Lipoate (protein bound) = 2 S-Adenosyl-L-methionine + H+ + Nicotinamide adenine dinucleotide + [4Fe-4S] iron-sulfur cluster + Octanoate (protein bound)
